Reaction: diphosphate (MNXM11) + Iso-C17:1 CoA (MNXM18744) + AMP (MNXM728294) = ATP (MNXM3) + CoA (MNXM727276) + Fatty acid (Iso-C17:1) (MNXM8602)
Not balanced or not checked.
Compounds:
- diphosphate (MNXM11; chebi:33019), HO7P2, charge -3, SMILES [H]OP(=O)([O-])OP(=O)([O-])[O-]
- Iso-C17:1 CoA (MNXM18744; seedM:cpd15602)
- AMP (MNXM728294; chebi:456215), C10H12N5O7P, charge -2, SMILES NC1=NC=NC2=C1N=CN2[C@@H]1O[C@H](COP(=O)([O-])[O-])[C@@H](O)[C@H]1O
- ATP (MNXM3; chebi:30616), C10H12N5O13P3, charge -4, SMILES NC1=NC=NC2=C1N=CN2[C@@H]1O[C@H](COP(=O)([O-])OP(=O)([O-])OP(=O)([O-])[O-])[C@@H](O)[C@H]1O
- CoA (MNXM727276; chebi:57287), C21H32N7O16P3S, charge -4, SMILES CC(C)(COP(=O)([O-])OP(=O)([O-])OC[C@H]1O[C@@H](N2C=NC3=C2N=CN=C3N)[C@H](O)[C@@H]1OP(=O)([O-])[O-])[C@@H](O)C(=O)NCCC(=O)NCCS
- Fatty acid (Iso-C17:1) (MNXM8602; biggM:fa9)

The same reaction in each source database:
- ModelSEED: ATP + CoA + Fatty acid (Iso-C17:1) = PPi + AMP + H+ + Iso-C17:1 CoA

Names: fatty-acid--CoA ligase (Iso-C17:1); FACOAL171(ISO); long-chain-fatty-acid--CoA ligase
EC numbers: 6.2.1.3 (long-chain-fatty-acid--CoA ligase)
Source identifiers: ModelSEED rxn10021
MetaNetX MNXR136152
